PARD3-DT (Homo sapiens): relations recorded in Comparative Toxicogenomics Database

PARD3-DT is affected by N-Nitrosopyrrolidine [PMID 32234424]; methylisothiazolinone [PMID 31629900].